Heme O biosynthesis in Bordetella petrii (strain ATCC BAA-461 / DSM 12804 / CCUG 43448 / CIP 107267 / Se-1111R)

Class: Porphyrin-containing compound metabolism

Sub-pathway: heme O from protoheme
Step 1 of 1: Protoheme IX farnesyltransferase, gene ctaB (Bpet0177), UniProt A9HWL4, EC 2.5.1.141
  heme b + (2E,6E)-farnesyl diphosphate + H2O = Fe(II)-heme o + diphosphate [RHEA:28070]
  Location: Cell inner membrane; Multi-pass membrane protein
  Function: Converts heme B (protoheme IX) to heme O by substitution of the vinyl group on carbon 2 of heme B porphyrin ring with a hydroxyethyl farnesyl side group.
  Evidence for the pathway: by sequence model
